MORC2-AS1 (Homo sapiens): relations recorded in Comparative Toxicogenomics Database
This database curates links between chemicals and genes. Its gene-to-gene pairs are inferred by rule, often only because both genes are linked to the same chemical, so the cited papers may not show a direct effect.

MORC2-AS1 has its expression controlled by INS [PMID 28628672].
MORC2-AS1 is affected by 3-isobutyl-1-methyl-7H-xanthine [PMID 28628672]; benzo[a]pyrene [PMID 27901495]; benzo[a]pyrene diol epoxide I [PMID 20018196]; bisphenol F [PMID 28628672]; butanal [PMID 26079696]; cisplatin [PMID 27392435]; dexamethasone [PMID 28628672]; indometacin [PMID 28628672]; paracetamol [PMID 21420995]; rotenone [PMID 29955902]; thapsigargin [PMID 29453283]; tunicamycin [PMID 29453283].